BioModels BIOMD0000000175: Birtwistle2007_ErbB_Signalling

Organism: Homo sapiens
Publication: PMID 18004277
Annotated as: Reactome REACT_12058.1, GO:0000165, GO:0038127

Compartments: membrane (size 1) GO:0005886

Species
- ErbB1: symbol E1; initial 274; UniProt P00533 EGFR
- ErbB2: symbol E2; initial 158; UniProt P04626 ERBB2
- ErbB3: symbol E3; initial 294; UniProt P21860 ERBB3
- ErbB4: symbol E4; initial 399; UniProt Q15303 ERBB4
- EGF-ErbB1: symbol E_E1; initial 0; UniProt P00533 EGFR; UniProt P01133 EGF
- HRG-ErbB3: symbol H_E3; initial 0; UniProt Q02297 NRG1; UniProt P21860 ERBB3
- HRG-ErbB4: symbol H_E4; initial 0; UniProt Q02297 NRG1; UniProt Q15303 ERBB4
- (EGF-ErbB1)2: symbol E11; initial 0; UniProt P00533 EGFR; UniProt P01133 EGF
- EGF-ErbB1-ErbB2: symbol E12; initial 0; UniProt P00533 EGFR; UniProt P01133 EGF; UniProt P04626 ERBB2
- HRG-ErbB3-ErbB2: symbol E23; initial 0; UniProt P04626 ERBB2; UniProt Q02297 NRG1; UniProt P21860 ERBB3
- (HRG-ErbB3/4)2: symbol E34; initial 0; UniProt Q02297 NRG1; UniProt Q15303 ERBB4; UniProt P21860 ERBB3
- HRG-Erb4-ErbB2: symbol E24; initial 0; UniProt P04626 ERBB2; UniProt Q02297 NRG1; UniProt Q15303 ERBB4
- (HRG-Erb4)2: symbol E44; initial 0; UniProt Q02297 NRG1; UniProt Q15303 ERBB4
- E11_p: symbol E11P; initial 0; KEGG C00562; UniProt P00533 EGFR
- E12_p: symbol E12P; initial 0; KEGG C00562; UniProt P00533 EGFR; UniProt P04626 ERBB2
- E23_p: symbol E23P; initial 0
- E34_p: symbol E34P; initial 0
- E24_p: symbol E24P; initial 0
- E44_p: symbol E44P; initial 0
- Grb2: symbol G; initial 82.4; UniProt P62993 GRB2
- Shc: symbol S; initial 11.5; UniProt P98077 SHC2
- PI-3K: symbol I; initial 46.4; UniProt Q8WYR1 PIK3R5; UniProt P42336 PIK3CA
- RasGAP: symbol R; initial 93.6; UniProt P20936 RASA1; InterPro IPR001936
- SOS: symbol O; initial 82.3; UniProt Q07889 SOS1
- Gab1: symbol A; initial 43.1; UniProt Q13480 GAB1
- E11-Grb2: symbol E11G; initial 0
- E11-Shc: symbol E11S; initial 0
- E11-RasGAP: symbol E11R; initial 0
- E12-Grb2: symbol E12G; initial 0
- E12-Shc: symbol E12S; initial 0
- E12-RasGAP: symbol E12R; initial 0
- E23-Grb2: symbol E23G; initial 0
- E23-Shc: symbol E23S; initial 0
- E23-PI-3K: symbol E23I; initial 0
- E23-RasGAP: symbol E23R; initial 0
- E34-Grb2: symbol E34G; initial 0
- E34-Shc: symbol E34S; initial 0
- E34-PI-3K: symbol E34I; initial 0
- E34-RasGAP: symbol E34R; initial 0
- E24-Grb2: symbol E24G; initial 0
- E24-Shc: symbol E24S; initial 0
- E24-PI-3K: symbol E24I; initial 0
- E24-RasGAP: symbol E24R; initial 0
- E44-Grb2: symbol E44G; initial 0
- E44-Shc: symbol E44S; initial 0
- E44-PI-3K: symbol E44I; initial 0
- E44-RasGAP: symbol E44R; initial 0
- Sum Grb2: symbol SigG; initial 0
- Sum Shc: symbol SigS; initial 0
- Sum PI-3K: symbol SigI; initial 0
- Sum RasGAP: symbol SigR; initial 0
- Sum Gab1: symbol SigA; initial 0
- Sum Shc_p: symbol SigSP; initial 0
- Sum Gab1_p: symbol SigAP; initial 0
- Sum Grb2-SOS: symbol SigG_O; initial 0
- Sum Grb2-Gab1: symbol SigG_A; initial 0
- Sum Shc_p-Grb2: symbol SigSP_G; initial 0
- Sum Gab1_p-Shc: symbol SigAP_S; initial 0
- Sum Gab1_p-PI-3K: symbol SigAP_I; initial 0
- Sum Gab1_p-RasGAP: symbol SigAP_R; initial 0
- Empty: initial 0
- PIP3-Gab1: symbol P3_A; initial 0
- PIP2: symbol P2; initial 197; CHEBI:28910; KEGG C04637
- PIP3: symbol P3; initial 0; CHEBI:16618; KEGG C05981
- Akt: initial 444; UniProt Q9Y243 AKT3
- RasGDP: symbol RsD; initial 95.7; CHEBI:17552; UniProt P01112 HRAS; InterPro IPR013753
- RasGTP: symbol RsT; initial 0; CHEBI:15996; UniProt P01112 HRAS; InterPro IPR013753
- Sum RasGAP_p: symbol SigRP; initial 0
- Raf: initial 743
- Raf*: symbol Rafstar; initial 0; KEGG C00562
- MEK: initial 772; UniProt Q02750 MAP2K1; UniProt A4QPA9
- MEK*: symbol MEKstar; initial 0; UniProt Q02750 MAP2K1; UniProt A4QPA9; KEGG C00562
- ERK: initial 750; UniProt P28482 MAPK1
- ERK*: symbol ERKstar; initial 0
- SOS_p: symbol OP; initial 0
- Gab1_p: symbol AP; initial 0
- Gab1_SumGrb2-SOS: symbol A_SigG_O; initial 0
- Sum PIP3-Gab1-Grb2: symbol SigA_G; initial 0
- Sum PIP3-Gab1-Grb2_SOS: symbol SigA_G_O; initial 0
- Sum SOS: symbol SigO; initial 0
- ErbB1-ErbB3: symbol E13; initial 0
- ErbB1-ErbB4: symbol E14; initial 0
- ErbB1-ErbB3_p: symbol E13P; initial 0
- ErbB1-ErbB3_p: symbol E14P; initial 0
- E13-Grb2: symbol E13G; initial 0
- E13-Shc: symbol E13S; initial 0
- E13-PI-3K: symbol E13I; initial 0
- E13-RasGAP: symbol E13R; initial 0
- E14-Grb2: symbol E14G; initial 0
- E14-Shc: symbol E14S; initial 0
- E14-PI-3K: symbol E14I; initial 0
- E14-RasGAP: symbol E14R; initial 0
- PTP-1B: symbol T; initial 500; UniProt P18031 PTPN1
- E11-PTP-1B: symbol E11T; initial 0
- E12-PTP-1B: symbol E12T; initial 0
- E23-PTP-1B: symbol E23T; initial 0
- E34-PTP-1B: symbol E34T; initial 0
- E24-PTP-1B: symbol E24T; initial 0
- E44-PTP-1B: symbol E44T; initial 0
- E13-PTP-1B: symbol E13T; initial 0
- E14-PTP-1B: symbol E14T; initial 0
- Sig-PTP-1B: symbol SigT; initial 0
- E1_p-PTP-1B: symbol E1_PT; initial 0
- E2_p-PTP-1B: symbol E2_PT; initial 0
- E4_p-PTP-1B: symbol E4_PT; initial 0
- E_E1_p-PTP-1B: symbol E_E1_PT; initial 0
- H_E4_p-PTP-1B: symbol H_E4_PT; initial 0
- Aktstar: initial 0
- SumGab1_p-PTP-1B: symbol SigAP_T; initial 0
- EGF: symbol E; initial 10; UniProt P01133 EGF
- HRG: symbol H; initial 10; UniProt Q02297 NRG1
- fint: initial 0
- p_ERK: symbol pERK; initial 0
- ERK-MEK*: symbol ERK_MEKstar; initial 0
- p_ERK-MEK*: symbol pERK_MEKstar; initial 0
- p_ERK-ERKpase: symbol pERK_ERKpase; initial 0
- ERKpase: initial 0; UniProt P28562 DUSP1; UniProt Q13115 DUSP4; UniProt Q16828 DUSP6
- ERK*-ERKpase: symbol ERKstar_ERKpase; initial 35
- normalized Akt*: symbol norm_Akt_star; fixed
- normalized Erk*: symbol norm_Erk_star; fixed

Reactions
1. EGF Binding to ErbB1: ErbB1 <=> EGF-ErbB1
   modifier: EGF (raises the rate)
   rate = membrane * (kon1 * E * E1 - EGF_off * E_E1)
   GO:0006461
2. HRG Binding to ErbB3: ErbB3 <=> HRG-ErbB3
   modifier: HRG (raises the rate)
   rate = membrane * (kon2 * H * E3 - HRGoff_3 * H_E3)
3. HRG Binding to ErbB4: ErbB4 <=> HRG-ErbB4
   modifier: HRG (raises the rate)
   rate = membrane * (kon3 * H * E4 - HRGoff_4 * H_E4)
4. ErbB1 Dimerization: EGF-ErbB1 + EGF-ErbB1 <=> (EGF-ErbB1)2
   rate = membrane * (kon4 * E_E1 * E_E1 - koff4 * E11)
   GO:0046983
5. ErbB1/ErbB2 Heterodimerization: EGF-ErbB1 + ErbB2 <=> EGF-ErbB1-ErbB2
   rate = membrane * (kon5 * E_E1 * E2 - koff5 * E12)
   GO:0046983
6. ErbB2/ErbB3 Heterodimerization: HRG-ErbB3 + ErbB2 <=> HRG-ErbB3-ErbB2
   rate = membrane * (kon6 * H_E3 * E2 - koff6 * E23)
   GO:0046983
7. ErbB3/ErbB4 Heterodimerization: HRG-ErbB3 + HRG-ErbB4 <=> (HRG-ErbB3/4)2
   rate = membrane * (kon7 * H_E3 * H_E4 - koff7 * E34)
   GO:0046983
8. ErbB2/ErbB4 Heterodimerization: HRG-ErbB4 + ErbB2 <=> HRG-Erb4-ErbB2
   rate = kon8 * H_E4 * E2 - koff8 * E24
   GO:0046983
9. ErbB4 Homodimerization: HRG-ErbB4 + HRG-ErbB4 <=> (HRG-Erb4)2
   rate = membrane * (kon9 * H_E4 * H_E4 - koff9 * E44)
   GO:0046983
10. Net E11 Phosphorylation: (EGF-ErbB1)2 <=> E11_p
   modifier: Sig-PTP-1B
   rate = membrane * (kf10 * E11 - VmaxPY * E11P / (KmPY + E11P) - kPTP10 * SigT * E11P)
   GO:0006468
11. Net E12 Phosphorylation: EGF-ErbB1-ErbB2 <=> E12_p
   modifier: Sig-PTP-1B
   rate = membrane * (kf11 * E12 - VmaxPY * E12P / (KmPY + E12P) - kPTP11 * SigT * E12P)
   GO:0006468
12. Net E23 Phosphorylation: HRG-ErbB3-ErbB2 <=> E23_p
   modifier: Sig-PTP-1B
   rate = membrane * (kf12 * E23 - VmaxPY * E23P / (KmPY + E23P) - kPTP12 * SigT * E23P)
   GO:0006468
13. Net E34 Phosphorylation: (HRG-ErbB3/4)2 <=> E34_p
   modifier: Sig-PTP-1B
   rate = membrane * (kf13 * E34 - VmaxPY * E34P / (KmPY + E34P) - kPTP13 * SigT * E34P)
   GO:0006468
14. Net E24 Phosphorylation: HRG-Erb4-ErbB2 <=> E24_p
   modifier: Sig-PTP-1B
   rate = membrane * (kf14 * E24 - VmaxPY * E24P / (KmPY + E24P) - kPTP14 * SigT * E24P)
   GO:0006468
15. Net E44 Phosphorylation: (HRG-Erb4)2 <=> E44_p
   modifier: Sig-PTP-1B
   rate = membrane * (kf15 * E44 - VmaxPY * E44P / (KmPY + E44P) - kPTP15 * SigT * E44P)
16. Net E11P/Grb2 binding: E11_p + Grb2 <=> E11-Grb2 + Sum Grb2
   modifiers: Sum Grb2-Gab1 (raises the rate), Sum Grb2-SOS (raises the rate), Gab1_SumGrb2-SOS (raises the rate)
   rate = membrane * (4 * kon16 * E11P * G - koff16 * SigG / (SigG + SigG_A + SigG_O + A_SigG_O + eps) * E11G)
17. Net E11P/Shc binding: E11_p + Shc <=> E11-Shc + Sum Shc
   modifiers: Sum Shc_p (raises the rate), Sum Shc_p-Grb2 (raises the rate)
   rate = membrane * (8 * kon17 * E11P * S - koff17 * SigS / (SigS + SigSP + SigSP_G + eps) * E11S)
18. Net E11P/RasGAP binding: E11_p + RasGAP <=> E11-RasGAP + Sum RasGAP
   modifier: Sum RasGAP_p (raises the rate)
   rate = membrane * (2 * kon18 * E11P * R - koff18 * SigR / (SigR + SigRP + eps) * E11R)
19. Net E12P/Grb2 binding: E12_p + Grb2 <=> E12-Grb2 + Sum Grb2
   modifiers: Sum Grb2-Gab1, Sum Grb2-SOS (raises the rate), Gab1_SumGrb2-SOS
   rate = membrane * (3 * kon19 * E12P * G - koff19 * SigG / (SigG + SigG_A + SigG_O + A_SigG_O + eps) * E12G)
20. Net E12P/Shc binding: E12_p + Shc <=> E12-Shc + Sum Shc
   modifiers: Sum Shc_p (raises the rate), Sum Shc_p-Grb2
   rate = membrane * (6 * kon20 * E12P * S - koff20 * SigS / (SigS + SigSP + SigSP_G + eps) * E12S)
21. Net E12P/RasGAP binding: E12_p + RasGAP <=> E12-RasGAP + Sum RasGAP
   modifier: Sum RasGAP_p (raises the rate)
   rate = membrane * (2 * kon21 * E12P * R - koff21 * SigR / (SigR + SigRP + eps) * E12R)
22. Net E23P/Grb2 binding: E23_p + Grb2 <=> E23-Grb2 + Sum Grb2
   modifiers: Sum Grb2-Gab1 (raises the rate), Sum Grb2-SOS (raises the rate), Gab1_SumGrb2-SOS (raises the rate)
   rate = membrane * (3 * kon22 * E23P * G - koff22 * SigG / (SigG + SigG_A + SigG_O + A_SigG_O + eps) * E23G)
23. Net E23P/Shc binding: E23_p + Shc <=> E23-Shc + Sum Shc
   modifiers: Sum Shc_p (raises the rate), Sum Shc_p-Grb2 (raises the rate)
   rate = membrane * (3 * kon23 * E23P * S - koff23 * SigS / (SigS + SigSP + SigSP_G + eps) * E23S)
24. Net E23P/PI3K binding: E23_p + PI-3K <=> E23-PI-3K + Sum PI-3K
   rate = membrane * (3 * kon24 * E23P * I - koff24 * E23I)
25. Net E23P/RasGAP binding: E23_p + RasGAP <=> E23-RasGAP + Sum RasGAP
   modifier: Sum RasGAP_p
   rate = membrane * (2 * kon25 * E23P * R - koff25 * SigR / (SigR + SigRP + eps) * E23R)
26. Net E34P/Grb2 binding: E34_p + Grb2 <=> E34-Grb2 + Sum Grb2
   modifiers: Sum Grb2-Gab1, Sum Grb2-SOS, Gab1_SumGrb2-SOS
   rate = membrane * (4 * kon26 * E34P * G - koff26 * SigG / (SigG + SigG_A + SigG_O + A_SigG_O + eps) * E34G)
27. Net E34P/Shc binding: E34_p + Shc <=> E34-Shc + Sum Shc
   modifiers: Sum Shc_p (raises the rate), Sum Shc_p-Grb2 (raises the rate)
   rate = membrane * (3 * kon27 * E34P * S - koff27 * SigS / (SigS + SigSP + SigSP_G + eps) * E34S)
28. Net E34P/PI3K binding: E34_p + PI-3K <=> E34-PI-3K + Sum PI-3K
   rate = membrane * (4 * kon28 * E34P * I - koff28 * E34I)
29. Net E34P/RasGAP binding: E34_p + RasGAP <=> E34-RasGAP + Sum RasGAP
   modifier: Sum RasGAP_p (raises the rate)
   rate = membrane * (2 * kon29 * E34P * R - koff29 * SigR / (SigR + SigRP + eps) * E34R)
30. Net E24P/Grb2 binding: E24_p + Grb2 <=> E24-Grb2 + Sum Grb2
   modifiers: Sum Grb2-Gab1 (raises the rate), Sum Grb2-SOS (raises the rate), Gab1_SumGrb2-SOS (raises the rate)
   rate = membrane * (3 * kon30 * E24P * G - koff30 * SigG / (SigG + SigG_A + SigG_O + A_SigG_O + eps) * E24G)
31. Net E24P/Shc binding: E24_p + Shc <=> E24-Shc + Sum Shc
   modifiers: Sum Shc_p (raises the rate), Sum Shc_p-Grb2 (raises the rate)
   rate = membrane * (4 * kon31 * E24P * S - koff31 * SigS / (SigS + SigSP + SigSP_G + eps) * E24S)
32. Net E24P/PI3K binding: E24_p + PI-3K <=> E24-PI-3K + Sum PI-3K
   rate = membrane * (1 * kon32 * E24P * I - koff32 * E24I)
33. Net E24P/RasGAP binding: E24_p + RasGAP <=> E24-RasGAP + Sum RasGAP
   modifier: Sum RasGAP_p
   rate = membrane * (2 * kon33 * E24P * R - koff33 * SigR / (SigR + SigRP + eps) * E24R)
34. Net E44P/RasGAP binding: E44_p + Grb2 <=> E44-Grb2 + Sum Grb2
   modifiers: Sum Grb2-Gab1 (raises the rate), Sum Grb2-SOS (raises the rate), Gab1_SumGrb2-SOS (raises the rate)
   rate = membrane * (4 * kon34 * E44P * G - koff34 * SigG / (SigG + SigG_A + SigG_O + A_SigG_O + eps) * E44G)
35. Net E44P/Shc binding: E44_p + Shc <=> E44-Shc + Sum Shc
   modifiers: Sum Shc_p (raises the rate), Sum Shc_p-Grb2 (raises the rate)
   rate = membrane * (4 * kon35 * E44P * S - koff35 * SigS / (SigS + SigSP + SigSP_G + eps) * E44S)
36. Net E44P/PI3K binding: E44_p + PI-3K <=> E44-PI-3K + Sum PI-3K
   rate = membrane * (2 * kon36 * E44P * I - koff36 * E44I)
37. Net E44P/RasGAP binding: E44_p + RasGAP <=> E44-RasGAP + Sum RasGAP
   modifier: Sum RasGAP_p
   rate = membrane * (2 * kon37 * E44P * R - koff37 * SigR / (SigR + SigRP + eps) * E44R)
38. Net Shc Phosphorylation: Sum Shc <=> Sum Shc_p
   modifiers: E11_p (raises the rate), E12_p (raises the rate), E23_p (raises the rate), E24_p (raises the rate), E34_p (raises the rate), E44_p (raises the rate), ErbB1-ErbB3_p (E13P) (raises the rate), ErbB1-ErbB3_p (E14P) (raises the rate), Sig-PTP-1B (lowers the rate)
   rate = membrane * (kf38 * SigS * (E11P + E12P + E23P + E24P + E34P + E44P + E13P + E14P) - VmaxPY * SigSP / (KmPY + SigSP) - kPTP38 * SigT * SigSP)
39. Net Gab1 Phosphorylation: Sum Gab1 <=> Sum Gab1_p
   modifiers: E11_p (raises the rate), E12_p (raises the rate), E23_p (raises the rate), E24_p (raises the rate), E34_p (raises the rate), E44_p (raises the rate), ErbB1-ErbB3_p (E13P) (raises the rate), ErbB1-ErbB3_p (E14P) (raises the rate), Sig-PTP-1B (lowers the rate)
   rate = membrane * (kf39 * SigA * (E11P + E12P + E23P + E24P + E34P + E44P + E13P + E14P) - VmaxPY * SigAP / (KmPY + SigAP) - kPTP39 * SigT * SigAP)
40. Net Grb2/SOS binding: Sum Grb2 + SOS <=> Sum Grb2-SOS + Sum SOS
   rate = membrane * (kon40 * SigG * O - koff40 * SigG_O)
41. Net Grb2/Gab1 binding: Sum Grb2 + Gab1 <=> Sum Grb2-Gab1 + Sum Gab1
   modifiers: Sum Gab1_p (raises the rate), Sum Gab1_p-Shc (raises the rate), Sum Gab1_p-RasGAP (raises the rate), Sum Gab1_p-PI-3K (raises the rate), SumGab1_p-PTP-1B (raises the rate)
   rate = membrane * (kon41 * SigG * A - koff41 * SigG_A * SigA / (eps + SigA + SigAP + SigAP_S + SigAP_R + SigAP_I + SigAP_T))
42. Net Shc/Grb2 binding: Sum Shc_p + Grb2 <=> Sum Shc_p-Grb2 + Sum Grb2
   modifiers: Sum Grb2-Gab1 (raises the rate), Sum Grb2-SOS (raises the rate), Gab1_SumGrb2-SOS (raises the rate)
   rate = membrane * (kon42 * SigSP * G - koff42 * SigSP_G * SigG / (SigG + SigG_A + SigG_O + A_SigG_O + eps))
43. Net Gab1/Shc binding: Sum Gab1_p + Shc <=> Sum Gab1_p-Shc + Sum Shc
   modifiers: Sum Shc_p (raises the rate), Sum Shc_p-Grb2 (raises the rate)
   rate = membrane * (3 * kon43 * SigAP * S - koff43 * SigAP_S * SigS / (SigS + SigSP + SigSP_G + eps))
44. Net Gab1/PI3K binding: Sum Gab1_p + PI-3K <=> Sum Gab1_p-PI-3K + Sum PI-3K
   rate = membrane * (3 * kon44 * SigAP * I - koff44 * SigAP_I)
45. Net Gab1/RasGAP binding: Sum Gab1_p + RasGAP <=> Sum Gab1_p-RasGAP + Sum RasGAP
   modifier: Sum RasGAP_p (raises the rate)
   rate = membrane * (2 * kon45 * SigAP * R - koff45 * SigAP_R * SigR / (SigR + SigRP + eps))
46. Net Gab1/PIP3 binding: PIP3 + Gab1 <=> PIP3-Gab1 + Sum Gab1
   modifiers: Sum Gab1_p (raises the rate), Sum Gab1_p-Shc (raises the rate), Sum Gab1_p-RasGAP, Sum Gab1_p-PI-3K (raises the rate), SumGab1_p-PTP-1B (raises the rate)
   rate = membrane * (kon46 * P3 * A - koff46 * P3_A * SigA / (eps + SigA + SigAP + SigAP_S + SigAP_R + SigAP_I + SigAP_T))
47. Net Akt Activation: Akt <=> Aktstar
   modifier: PIP3 (raises the rate)
   rate = membrane * (kf47 * P3 * Akt / (Kmf47 + Akt) - Vmaxr47 * Aktstar / (Kmr47 + Aktstar))
48. Net PIP3 Production: PIP2 <=> PIP3
   modifiers: fint, E11_p, E12_p, E23_p, E24_p, E34_p, E44_p, ErbB1-ErbB3_p (E13P), ErbB1-ErbB3_p (E14P), Sum PI-3K
   rate = membrane * (kf48 * (1 - fint * E11P / (E11P + E12P + E23P + E24P + E34P + E44P + E13P + E14P + eps)) * SigI * P2 / (Kmf48 + P2) - 3 * PTEN * P3 / (Kmr48 + P3))
49. Net RasGTP Production: RasGDP <=> RasGTP
   modifiers: Sum SOS (raises the rate), Sum RasGAP (lowers the rate), Sum RasGAP_p (lowers the rate)
   rate = membrane * (kf49 * SigO * RsD / (Kmf49 + RsD) - kr49 * SigR * RsT / (Kmr49 + RsT) - kr49b * SigRP * RsT / (Kmr49b + RsT) - kcon49 * RsT)
50. Net RasGAP Phosphorylation: Sum RasGAP <=> Sum RasGAP_p
   modifiers: E11_p (raises the rate), E12_p (raises the rate), E23_p (raises the rate), E24_p (raises the rate), E34_p (raises the rate), E44_p (raises the rate), ErbB1-ErbB3_p (E13P) (raises the rate), ErbB1-ErbB3_p (E14P) (raises the rate), Sig-PTP-1B (lowers the rate)
   rate = membrane * (kf50 * SigR * (E11P + E12P + E23P + E24P + E34P + E44P + E13P + E14P) - VmaxPY * SigRP / (KmPY + SigRP) - kPTP50 * SigT * SigRP)
51. Net Raf Activation: Raf <=> Raf*
   modifier: RasGTP (raises the rate)
   rate = membrane * (kf51 * RsT * Raf / (Kmf51 + Raf) - Vmaxr51 * Rafstar / (Kmrb51 + Rafstar))
52. Net MEK Activation: MEK <=> MEK*
   modifier: Raf* (raises the rate)
   rate = membrane * (kf52 * Rafstar * MEK / (Kmf52 + MEK) - Vmaxr52 * MEKstar / (Kmr52 + MEKstar))
53. Net SOS S/T Phosphorylation: SOS <=> SOS_p
   modifier: ERK* (raises the rate)
   rate = membrane * (kf54 * O * ERKstar / (Kmf54 + O) - Vmaxr54 * OP / (Kmr54 + OP))
54. Net Gab1 S/T Phosphorylation: Gab1 <=> Gab1_p
   modifier: ERK* (raises the rate)
   rate = membrane * (kf55 * A * ERKstar / (Kmf55 + A) - Vmaxr55 * AP / (Kmr55 + AP))
55. Grb2 binding to P3_A: Grb2 + PIP3-Gab1 <=> Sum PIP3-Gab1-Grb2
   rate = membrane * (kon57 * P3_A * G - koff57 * SigA_G)
56. SOS binding to SigA-G: Sum PIP3-Gab1-Grb2 + SOS <=> Sum PIP3-Gab1-Grb2_SOS + Sum SOS
   rate = membrane * (kon58 * SigA_G * O - koff58 * SigA_G_O)
57. Gab1 binding to SigG-O: Sum Grb2-SOS + Gab1 <=> Gab1_SumGrb2-SOS + Sum Gab1
   modifiers: Sum Gab1_p (raises the rate), Sum Gab1_p-Shc (raises the rate), Sum Gab1_p-RasGAP (raises the rate), Sum Gab1_p-PI-3K (raises the rate), SumGab1_p-PTP-1B (raises the rate)
   rate = membrane * (kon59 * SigG_O * A - koff59 * A_SigG_O * SigA / (eps + SigA + SigAP + SigAP_S + SigAP_R + SigAP_I + SigAP_T))
58. SOS binding to SigG-A: Sum Grb2-Gab1 + SOS <=> Gab1_SumGrb2-SOS + Sum SOS
   rate = membrane * (kon60 * SigG_A * O - koff60 * A_SigG_O)
59. ErbB1/ErbB3 Heterodimerization: HRG-ErbB3 + EGF-ErbB1 <=> ErbB1-ErbB3
   rate = membrane * (kon61 * H_E3 * E_E1 - koff61 * E13)
60. ErbB1/ErbB4 Heterodimerization: HRG-ErbB4 + EGF-ErbB1 <=> ErbB1-ErbB4
   rate = membrane * (kon62 * H_E4 * E_E1 - koff62 * E14)
61. Net E13 Phosphorylation: ErbB1-ErbB3 <=> ErbB1-ErbB3_p (E13P)
   modifier: Sig-PTP-1B
   rate = membrane * (kf63 * E13 - VmaxPY * E13P / (KmPY + E13P) - kPTP63 * SigT * E13P)
62. Net E14 Phosphorylation: ErbB1-ErbB4 <=> ErbB1-ErbB3_p (E14P)
   modifier: Sig-PTP-1B
   rate = membrane * (kf64 * E14 - VmaxPY * E14P / (KmPY + E14P) - kPTP64 * SigT * E14P)
63. Net E13/Grb2 Binding: ErbB1-ErbB3_p (E13P) + Grb2 <=> E13-Grb2 + Sum Grb2
   modifiers: Sum Grb2-Gab1, Sum Grb2-SOS, Gab1_SumGrb2-SOS
   rate = membrane * (4 * kon65 * E13P * G - koff65 * SigG / (SigG + SigG_A + SigG_O + A_SigG_O + eps) * E13G)
64. Net E13/Shc Binding: ErbB1-ErbB3_p (E13P) + Shc <=> E13-Shc + Sum Shc
   modifiers: Sum Shc_p (raises the rate), Sum Shc_p-Grb2 (raises the rate)
   rate = membrane * (5 * kon66 * E13P * S - koff66 * SigS / (SigS + SigSP + SigSP_G + eps) * E13S)
65. Net E13/PI3K Binding: ErbB1-ErbB3_p (E13P) + PI-3K <=> E13-PI-3K + Sum PI-3K
   rate = membrane * (3 * kon67 * E13P * I - koff67 * E13I)
66. Net E13/RasGAP Binding: ErbB1-ErbB3_p (E13P) + RasGAP <=> E13-RasGAP + Sum RasGAP
   modifier: Sum RasGAP_p (raises the rate)
   rate = membrane * (2 * kon68 * E13P * R - koff68 * SigR / (SigR + SigRP + eps) * E13R)
67. Net E14/Grb2 Binding: ErbB1-ErbB3_p (E14P) + Grb2 <=> E14-Grb2 + Sum Grb2
   modifiers: Sum Grb2-Gab1 (raises the rate), Sum Grb2-SOS (raises the rate), Gab1_SumGrb2-SOS (raises the rate)
   rate = membrane * (4 * kon69 * E14P * G - koff69 * SigG / (SigG + SigG_A + SigG_O + A_SigG_O + eps) * E14G)
68. Net E14/Shc Binding: ErbB1-ErbB3_p (E14P) + Shc <=> E14-Shc + Sum Shc
   modifiers: Sum Shc_p (raises the rate), Sum Shc_p-Grb2 (raises the rate)
   rate = membrane * (6 * kon70 * E14P * S - koff70 * SigS / (SigS + SigSP + SigSP_G + eps) * E14S)
69. Net E14/PI3K Binding: ErbB1-ErbB3_p (E14P) + PI-3K <=> E14-PI-3K + Sum PI-3K
   rate = membrane * (1 * kon71 * E14P * I - koff71 * E14I)
70. Net E14/RasGAP Binding: ErbB1-ErbB3_p (E14P) + RasGAP <=> E14-RasGAP + Sum RasGAP
   modifier: Sum RasGAP_p (raises the rate)
   rate = membrane * (2 * kon72 * E14P * R - koff72 * SigR / (SigR + SigRP + eps) * E14R)
71. Net E11/PTP1B Binding: E11_p + PTP-1B <=> E11-PTP-1B + Sig-PTP-1B
   rate = membrane * (4 * kon73 * E11P * T - koff73 * E11T)
72. Net E12/PTP1B Binding: E12_p + PTP-1B <=> E12-PTP-1B + Sig-PTP-1B
   rate = membrane * (3 * kon74 * E12P * T - koff74 * E12T)
73. Net E23/PTP1B Binding: E23_p + PTP-1B <=> E23-PTP-1B + Sig-PTP-1B
   rate = membrane * (2 * kon75 * E23P * T - koff75 * E23T)
74. Net E34/PTP1B Binding: E34_p + PTP-1B <=> E34-PTP-1B + Sig-PTP-1B
   rate = membrane * (2 * kon76 * E34P * T - koff76 * E34T)
75. Net E24/PTP1B Binding: E24_p + PTP-1B <=> E24-PTP-1B + Sig-PTP-1B
   rate = membrane * (2 * kon77 * E24P * T - koff77 * E24T)
76. Net E44/PTP1B Binding: E44_p + PTP-1B <=> E44-PTP-1B + Sig-PTP-1B
   rate = membrane * (2 * kon78 * E44P * T - koff78 * E44T)
77. Net E13/PTP1B Binding: ErbB1-ErbB3_p (E13P) + PTP-1B <=> E13-PTP-1B + Sig-PTP-1B
   rate = membrane * (3 * kon79 * E13P * T - koff79 * E13T)
78. Net E14/PTP1B Binding: ErbB1-ErbB3_p (E14P) + PTP-1B <=> E14-PTP-1B + Sig-PTP-1B
   rate = membrane * (3 * kon80 * E14P * T - koff80 * E14T)
79. Net E1 S/T Phosphorylation: ErbB1 <=> E1_p-PTP-1B
   modifier: ERK* (raises the rate)
   rate = membrane * (kf81 * E1 * ERKstar / (Kmf81 + E1) - Vmaxr81 * E1_PT / (Kmr81 + E1_PT))
80. Net E2 S/T Phosphorylation: ErbB2 <=> E2_p-PTP-1B
   modifier: ERK* (raises the rate)
   rate = membrane * (kf82 * E2 * ERKstar / (Kmf82 + E2) - Vmaxr82 * E2_PT / (Kmr82 + E2_PT))
81. Net E4 S/T Phosphorylation: ErbB4 <=> E4_p-PTP-1B
   modifier: ERK* (raises the rate)
   rate = membrane * (kf83 * E4 * ERKstar / (Kmf83 + E4) - Vmaxr83 * E4_PT / (Kmr83 + E4_PT))
82. Net E_E1 S/T Phosphorylation: EGF-ErbB1 <=> E_E1_p-PTP-1B
   modifier: ERK* (raises the rate)
   rate = membrane * (kf84 * E_E1 * ERKstar / (Kmf84 + E_E1) - Vmaxr84 * E_E1_PT / (Kmr84 + E_E1_PT))
83. Net H_E4 S/T Phosphorylation: HRG-ErbB4 <=> H_E4_p-PTP-1B
   modifier: ERK* (raises the rate)
   rate = membrane * (kf85 * H_E4 * ERKstar / (Kmf85 + H_E4) - Vmaxr85 * H_E4_PT / (Kmr85 + H_E4_PT))
84. EGF binding to E1-PT: E1_p-PTP-1B <=> E_E1_p-PTP-1B
   modifier: EGF (raises the rate)
   rate = membrane * (kon86 * E * E1_PT - EGF_off * E_E1_PT)
85. HRG binding to E4-PT: E4_p-PTP-1B <=> H_E4_p-PTP-1B
   modifier: HRG (raises the rate)
   rate = membrane * (kon87 * H * E4_PT - HRGoff_4 * H_E4_PT)
86. PTP1B binding to SigAP: Sum Gab1_p + PTP-1B <=> SumGab1_p-PTP-1B + Sig-PTP-1B
   rate = membrane * (2 * kon88 * SigAP * T - koff88 * SigAP_T)
87. E11P Degradation: E11_p => Empty
   rate = membrane * kdeg * E11P
88. E11G Degradation: E11-Grb2 + Sum Grb2 => Grb2
   rate = membrane * kdeg * E11G
89. E11S Degradation: E11-Shc + Sum Shc => Shc
   rate = membrane * kdeg * E11S
90. E11R Degradation: E11-RasGAP + Sum RasGAP => RasGAP
   rate = membrane * kdeg * E11R
91. E11T Degradation: E11-PTP-1B + Sig-PTP-1B => PTP-1B
   rate = membrane * kdeg * E11T
92. 1-1 Dimer Internalization Fraction: Empty => fint
   rate = membrane * a98 * (-fint + b98)
93. EGF in EC compartment: EGF <=> Empty
   modifiers: ErbB1, EGF-ErbB1, E1_p-PTP-1B, E_E1_p-PTP-1B
   rate = membrane * (kon1 * E * E1 - EGF_off * E_E1 + kon86 * E * E1_PT - EGF_off * E_E1_PT) / VeVc
94. HRG in EC compartment: HRG <=> Empty
   modifiers: E4_p-PTP-1B (raises the rate), H_E4_p-PTP-1B (lowers the rate), ErbB3 (raises the rate), HRG-ErbB3 (lowers the rate), ErbB4 (raises the rate), HRG-ErbB4 (lowers the rate)
   rate = membrane * (kon87 * H * E4_PT - HRGoff_4 * H_E4_PT + kon2 * H * E3 - HRGoff_3 * H_E3 + kon3 * H * E4 - HRGoff_4 * H_E4) / VeVc
95. ERK binding to MEKstar: ERK + MEK* <=> ERK-MEK*
   rate = membrane * (kon89 * ERK * MEKstar - koff89 * ERK_MEKstar)
96. pERK production: ERK-MEK* => p_ERK + MEK*
   rate = membrane * kcat90 * ERK_MEKstar
97. ERK binding to MEKstar: p_ERK + MEK* <=> p_ERK-MEK*
   rate = membrane * (kon91 * pERK * MEKstar - koff91 * pERK_MEKstar)
98. ERKstar production: p_ERK-MEK* => ERK* + MEK*
   rate = membrane * kcat92 * pERK_MEKstar
99. ERKstar binding to Phosphatase: ERK* + ERKpase <=> ERK*-ERKpase
   rate = membrane * (kon93 * ERKstar * ERKpase - koff93 * ERKstar_ERKpase)
100. ERKstar dephosphorylation: ERK*-ERKpase => p_ERK + ERKpase
   rate = membrane * kcat94 * ERKstar_ERKpase
101. pERK binding to Phosphatase: p_ERK + ERKpase <=> p_ERK-ERKpase
   rate = membrane * (kon95 * pERK * ERKpase - koff95 * pERK_ERKpase)
102. pERK dephosphorylation: p_ERK-ERKpase => ERK + ERKpase
   rate = membrane * kcat96 * pERK_ERKpase

Rules and equations
- norm_Akt_star = Aktstar / 18.8
- norm_Erk_star = (ERKstar + ERKstar_ERKpase) / 589.5

Parameters
ErbB1_Abund = 274; ErbB2_Abund = 158; ErbB3_Abund = 294; ErbB4_Abund = 399; Grb2_Abund = 82.4; Shc_Abund = 11.5; PI3K_Abund = 46.4; RasGAP_Abund = 93.6; SOS_Abund = 82.3; Gab1_Abund = 43.1; PIP2_Abund = 197; Akt_Abund = 444.292
Ras_Abund = 95.7; Raf_Abund = 743; MEK_Abund = 772; ERK_Abund = 749.972; VmaxPY = 223.878; KmPY = 486.14; kdeg = 0.0259; kf47 = 24.6048; Vmaxr47 = 590.506; Kmf47 = 698.602; Kmr47 = 483.862; kf48 = 16.833
Kmf48 = 715.569; Kmr48 = 324.929; PTEN = 693.579; kf49 = 44.3501; kr49 = 552.675; Kmf49 = 343.248; Kmr49 = 753.167; Kmr49b = 381.221; kr49b = 640.821; kf51 = 3.6515; kr51 = 0; Vmaxr51 = 16.737
Kmf51 = 599.708; Kmr51 = 346.478; Kmrb51 = 988.45; kf52 = 0.7745; Vmaxr52 = 199.277; Kmf52 = 545.441; Kmr52 = 675.299; kf53 = 0.6094; Vmaxr53 = 59.2314; Kmf53 = 812.254; Kmr53 = 944.769; kf54 = 0.0538
Vmaxr54 = 588.267; Kmf54 = 457.964; Kmr54 = 336.183; kf55 = 0.2256; Vmaxr55 = 646.9; Kmf55 = 460.945; Kmr55 = 643.925; kf38 = 279.993; kf39 = 385.743; kf50 = 389.106; a98 = 0.0849; b98 = 0.1833
koff46 = 0.5194; EGF_off = 0.0175; HRGoff_3 = 0.0009; HRGoff_4 = 0.0973; koff4 = 0.1717; koff5 = 4.3985; koff6 = 2.6619; koff7 = 8.0557; koff8 = 9.1034; koff9 = 5.5425; koff57 = 0.4526; koff16 = 0.5737
koff17 = 4.6874; koff18 = 2.2768; koff19 = 2.3361; koff20 = 0.6761; koff21 = 4.7291; koff22 = 3.6962; koff23 = 2.3619; koff24 = 4.4226; koff25 = 2.225; koff26 = 0.0103; koff27 = 1.8922; koff28 = 4.6432
koff29 = 2.0148; koff30 = 4.9936; koff31 = 1.2204; koff32 = 3.8752; koff33 = 1.2817; koff34 = 3.2036; koff35 = 1.8696; koff36 = 1.2567; koff37 = 0.4059; koff65 = 0.1185; koff66 = 2.2988; koff67 = 1.6142
koff40 = 3.1051; koff41 = 7.0487; koff42 = 3.5195; koff43 = 0.5441; koff44 = 0.4265; koff45 = 3.9967; koff58 = 6.3059; koff59 = 9.172; koff68 = 2.8871; PTP1B_Abund = 500; kPTP10 = 29.8531; kPTP11 = 78.204
kPTP12 = 11.4211; kPTP13 = 55.2104; kPTP14 = 57.7506; kPTP15 = 60.2628; kPTP63 = 7.4766; kPTP64 = 48.6335; koff73 = 3.0048; koff74 = 1.2496; koff75 = 1.4323; koff76 = 2.1542; koff77 = 1.2237; koff78 = 0.2007
koff79 = 1.1852; koff80 = 2.9373; kPTP38 = 83.4465; kPTP39 = 79.6132; koff88 = 3.9255; kPTP50 = 96.5716; kf81 = 1.361; Vmaxr81 = 242.603; Kmf81 = 485.263; Kmr81 = 323.401; kf82 = 6.9987; Vmaxr82 = 398.193
Kmf82 = 781.437; Kmr82 = 595.84; kf83 = 1.7628; Vmaxr83 = 534.053; Kmf83 = 609.477; Kmr83 = 653.518; kf84 = 4.6894; Vmaxr84 = 634.163; Kmf84 = 622.385; Kmr84 = 258.464; kf85 = 6.7591; Vmaxr85 = 369.226
Kmf85 = 179.649; Kmr85 = 290.767; kcon49 = 9.9783; kon1 = 0.00010086; kon86 = 0.0038; kon2 = 0.0059; kon3 = 0.0334; kon87 = 0.0008; kon4 = 0.5005; kon5 = 2.5427; kon6 = 0.2283; kon7 = 1.0606
kon8 = 1.0259; kon9 = 2.2868; kon57 = 0.0039; kf10 = 0.6496; kf11 = 0.3721; kf12 = 1.8012; kf13 = 0.8875; kf14 = 6.1726; kf15 = 1.3565; kf63 = 0.9297; kf64 = 1.2083; kon16 = 0.0097
kon17 = 0.0049; kon18 = 0.0117; kon73 = 0.0116; kon19 = 0.0896; kon20 = 0.0478; kon21 = 0.0114; kon74 = 0.0133; kon22 = 0.0007; kon23 = 0.0138; kon24 = 0.005; kon25 = 0.0995; kon75 = 0.0137
kon26 = 0.0355; kon27 = 0.0201; kon28 = 0.0074; kon29 = 0.0346; kon76 = 0.0053; kon30 = 0.002; kon31 = 0.0032; kon32 = 0.0009; kon33 = 0.0335; kon77 = 0.0101; kon34 = 0.0001; kon35 = 0.0602
kon36 = 0.0043; kon37 = 0.0791; kon78 = 0.0076; kon79 = 0.0078; kon65 = 0.0123; kon66 = 0.00019264; kon67 = 6.6667e-05; kon80 = 0.0002; kon40 = 0.0191; kon41 = 0.0051; kon42 = 0.0023; kon43 = 0.0127
kon44 = 0.0122; kon45 = 0.0028; kon88 = 0.0108; kon46 = 0.0148; kon58 = 0.0215; kon59 = 0.0077; kon60 = 0.00011994; VeVc = 33.3; koff60 = 4.9981; koff61 = 5.229; kon61 = 0.8048; kon62 = 1.782
koff62 = 5.5142; kon68 = 0.0045; kon69 = 0.0084; koff69 = 3.97; kon70 = 0.0116; koff70 = 2.6069; kon71 = 0.0078; koff71 = 2.2988; kon72 = 0.0355; koff72 = 0.907; eps = 1e-16; kon89 = 0.1997
koff89 = 99.9637; kcat90 = 20.0037; kon91 = 0.1966; koff91 = 99.9983; kcat92 = 0.2004; kon93 = 0.2003; koff93 = 100.004; kcat94 = 0.9966; kon95 = 0.1993; koff95 = 100.002; kcat96 = 19.9851; ERKPpase_Abund = 35.005